MNXR104453: Sphingomyelin synthase (homo sapiens)

Reaction: Ceramide (homo sapiens) (MNXM1103817) + phosphatidylcholine(1+) (MNXM726687) = Sphingomyelin (homo sapiens) (MNXM5930) + Diacylglycerol (homo sapiens) (MNXM738565)
Not balanced or not checked.
Compounds:
- Ceramide (homo sapiens) (MNXM1103817; biggM:crm_hs), C19H36NO3*, charge 0, SMILES [*]C(=O)N[C@@H](CO)[C@H](O)/C=C/CCCCCCCCCCCCC
- phosphatidylcholine(1+) (MNXM726687; chebi:49183), C10H19NO8P*2, charge 1, SMILES [*]C(=O)OCC(COP(=O)(O)OCC[N+](C)(C)C)OC([*])=O
- Sphingomyelin (homo sapiens) (MNXM5930; biggM:sphmyln_hs), C28H60N3O6P, charge 2, SMILES CCCCCCCCCCCCC/C=C/[C@@H](O)[C@H](COP(=O)(O)OCC[N+](C)(C)C)NC(=O)C[N+](C)(C)C
- Diacylglycerol (homo sapiens) (MNXM738565; biggM:dag_hs), C47H68O5, charge 0, SMILES CCC=CC/C=C\C/C=C\C/C=C\C/C=C\CC=CCCC(=O)OC[C@H](CO)OC(=O)CC/C=C\C/C=C\C/C=C\C/C=C\C/C=C\C/C=C\CC

The same reaction in each source database:
- BiGG SMS (Sphingomyelin synthase (homo sapiens)): Diacylglycerol (homo sapiens) + Sphingomyelin (homo sapiens) = Ceramide (homo sapiens) + Phosphatidylcholine (homo sapiens)
- BiGG SMS1S2 (Sphingomyelin Synthase 1 Or Sphingomyelin Synthase 2): Sphingomyelin (homo sapiens) + Diacylglycerol (homo sapiens) = Ceramide (homo sapiens) + Phosphatidylcholine (homo sapiens)
- BiGG SMS21e (Sphingomyelin Synthase 2): Diacylglycerol (homo sapiens) + Sphingomyelin (homo sapiens) = Phosphatidylcholine (homo sapiens) + Ceramide (homo sapiens)
- BiGG SMSn (Sphingomyelin Synthase): Diacylglycerol (homo sapiens) + Sphingomyelin (homo sapiens) = Ceramide (homo sapiens) + Phosphatidylcholine (homo sapiens)
